Curated chemical-gene interactions, Comparative Toxicogenomics Database
Organism: Rattus norvegicus

Interactions in context:
- the compound inhibits the reaction [Ethylmaleimide results in decreased activity of IDH1 protein] (PMID 8486157)

Effects on cell and tissue processes:
- [Clay affects citrate metabolic process] which results in decreased abundance of the compound, in Liver (PMID 34517062)
- [ershiwuwei shanhu affects citrate metabolic process] which results in increased abundance of the compound, in Liver (PMID 34517062)
- [Cisplatin affects regulation of metabolic process] which results in decreased abundance of the compound, in Kidney (PMID 31926187)
- [Cisplatin affects regulation of metabolic process] which results in increased abundance of the compound, in Urine (PMID 31926187)
- [Indomethacin affects tricarboxylic acid metabolic process] which results in decreased abundance of the compound, in Kidney (PMID 36868495)
- [Indomethacin affects tricarboxylic acid metabolic process] which results in decreased abundance of the compound, in Urine (PMID 36868495)

Compound: isocitric acid (MeSH C034219)
